MNXR111383: 3'-phosphoadenosine 5'-phosphosulfate:5beta-scymnol sulfotransferase

Reaction: adenosine 3',5'-bisphosphate (MNXM1103458) + 5beta-Scymnol sulfate (MNXM3514) = 3'-phosphoadenylyl sulfate (MNXM1104555) + 5beta-scymnol (MNXM3876)
Mass and charge balanced.
Compounds:
- adenosine 3',5'-bisphosphate (MNXM1103458; chebi:58343), C10H11N5O10P2, charge -4, SMILES NC1=NC=NC2=C1N=CN2[C@@H]1O[C@H](COP(=O)([O-])[O-])[C@@H](OP(=O)([O-])[O-])[C@H]1O
- 5beta-Scymnol sulfate (MNXM3514; keggC:C16261), C27H48O9S, charge 0, SMILES C[C@H](CC[C@@H](O)C(CO)COS(=O)(=O)O)[C@H]1CC[C@H]2[C@@H]3[C@H](O)C[C@@H]4C[C@H](O)CC[C@]4(C)[C@H]3C[C@H](O)[C@]12C
- 3'-phosphoadenylyl sulfate (MNXM1104555; chebi:58339), C10H11N5O13P2S, charge -4, SMILES NC1=NC=NC2=C1N=CN2[C@@H]1O[C@H](COP(=O)([O-])OS(=O)(=O)[O-])[C@@H](OP(=O)([O-])[O-])[C@H]1O
- 5beta-scymnol (MNXM3876; chebi:50106), C27H48O6, charge 0, SMILES C[C@H](CC[C@@H](O)C(CO)CO)[C@H]1CC[C@H]2[C@@H]3[C@H](O)C[C@@H]4C[C@H](O)CC[C@]4(C)[C@H]3C[C@H](O)[C@]12C
EC numbers: 2.8.2.32 (scymnol sulfotransferase)

The same reaction in each source database:
- KEGG R07798 (3'-phosphoadenosine 5'-phosphosulfate:5beta-scymnol sulfotransferase): 3'-Phosphoadenylyl sulfate + Scymnol <=> Adenosine 3',5'-bisphosphate + 5beta-Scymnol sulfate
- MetaCyc 2.8.2.32-RXN: 3'-phosphoadenylyl-sulfate + 5-beta-scymnol => adenosine 3',5'-bisphosphate + 5-beta-scymnol sulfate + H+
- Rhea 15477: 5beta-scymnol + 3'-phosphoadenylyl sulfate = 5beta-scymnol sulfate + adenosine 3',5'-bisphosphate + H(+)
- ModelSEED rxn07605 (3'-phosphoadenosine 5'-phosphosulfate:5beta-scymnol sulfotransferase; R07798; scymnol sulfotransferase): 3-phosphoadenylylsulfate + Scymnol = Adenosine 3-5-bisphosphate + H+ + 5beta-Scymnol sulfate
